Organism: Bacillus subtilis 168
Source: DBTBS 4.1
Positions: relative to the transcription start

Repressed targets (3):
Operon xylAB
  - xylA, xylose isomerase: SigA promoter, site AAAATAAGTTAGTTTGTTTAAACAACAAACTAATAGGTGA at -5:+35, Hastrup S (1988): Genetics and Biotechnology of Bacilli, Vol. 2, pp. 79-83: HM; Gartner D, et al. (1988): RG HM; Kreuzer P, et al. (1989): DP RG DB; Gartner D, et al. (1992): SDM GS FT RG; Dahl MK, et al. (1994): GS FT SDM; Dahl MK, et al. (1994): GS
Operon xynPB
  - xynP, H+-xyloside symporter: SigA promoter, site GTCAAGTTAGTTTGTTTGATCAACAAACTAATGAAATG at -3:+35, Hastrup S (1988): Genetics and biotechnology of Bacilli, vol.2 p.79-83: ND; Kreuzer P, et al. (1989): HM; Galinier A, et al. (1999): RG
  - xynB, xylan beta-1,4-xylosidase

Regulon: XylR regulon
repressor of xylAB operon. Exists upstream of the operon in the opposite direction. Xylose is the only molecular inducer of the repressor; the operator seems to consists of two tandem overlapping operators spaced by 4bp (see M.K.Dahl et al., 1994).
Regulator gene: transcriptional regulator
Factor type: NagC/XylR
Consensus sequence: TTAGTTTGTTT-NNN-CAACAAACTAA
